ANXA2 (annexin A2)
Canis lupus familiaris, PhosphoSitePlus regulatory sites

Protein type: Calcium-binding; Lipid-binding; Motility/polarity/chemotaxis
UniProt: Q6TEQ7

Modified sites with a known effect (1):
- Y24 phosphorylation: HSTPPSAyGSVKAYT | process: cell motility, altered; cytoskeletal reorganization | note: involved in the ROCK/LIMK-dependent dephosphorylation/activation of cofilin; regulates F-actin organization and dynamics | PMID 18070928
